RHEA:53976: (14R,15S)-epoxy-(5Z,8Z,11Z)-eicosatrienoate + H2O = (14R,15R)-dihydroxy-(5Z,8Z,11Z)-eicosatrienoate

Left side:
- (14R,15S)-epoxy-(5Z,8Z,11Z)-eicosatrienoate [(14R,15S)-EET(1−)]: CHEBI:131965; formula C20H31O3, charge -1; SMILES CCCCC[C@@H]1O[C@@H]1C/C=C\C/C=C\C/C=C\CCCC(=O)[O-]
- H2O [water]: CHEBI:15377; formula H2O, charge 0; SMILES O
Right side:
- (14R,15R)-dihydroxy-(5Z,8Z,11Z)-eicosatrienoate [(5Z,8Z,11Z,14R,15R)-14,15-dihydroxyicosatrienoate]: CHEBI:138003; formula C20H33O4, charge -1; SMILES CCCCC[C@@H](O)[C@H](O)C/C=C\C/C=C\C/C=C\CCCC(=O)[O-]
Reaction SMILES (left to right): CCCCC[C@@H]1O[C@@H]1C/C=C\C/C=C\C/C=C\CCCC(=O)[O-].[H]O[H]>>CCCCC[C@@H](O)[C@H](O)C/C=C\C/C=C\C/C=C\CCCC(=O)[O-]
Status: approved, chemically balanced.
Gene Ontology function: GO:0004301 epoxide hydrolase activity
Specific form of: 14,15-epoxy-(5Z,8Z,11Z)-eicosatrienoate + H2O = 14,15-dihydroxy-(5Z,8Z,11Z)-eicosatrienoate (RHEA:44040)

Enzymes curated in Swiss-Prot (4 proteins, 4 organisms):
- Mus musculus (Mouse): Ephx2, Bifunctional epoxide hydrolase 2 (P34914; physiological direction left-to-right; experimental; PMID:7840649)
- Homo sapiens (Human): EPHX2, Bifunctional epoxide hydrolase 2 (P34913; physiological direction left-to-right; by similarity)
- Rattus norvegicus (Rat): Ephx2, Bifunctional epoxide hydrolase 2 (P80299; physiological direction left-to-right; by similarity)
- Sus scrofa (Pig): EPHX2, Bifunctional epoxide hydrolase 2 (Q6Q2C2; physiological direction left-to-right; by similarity)

Literature: PMID:7840649
